# L-phenylalanine,tetrahydropteridine:oxygen oxidoreductase (4-hydroxylating)
KEGG reaction R12540

## Equation
L-Phenylalanine + Tetrahydropteridine + Oxygen <=> L-Tyrosine + 4a-Hydroxy-5,6,7,8-tetrahydropteridine

## Compounds
* Oxygen (C00007, O2)
* L-Phenylalanine (C00079, C9H11NO2)
* L-Tyrosine (C00082, C9H11NO3)
* Tetrahydropteridine (C05650, C6H8N4)
* 4a-Hydroxy-5,6,7,8-tetrahydropteridine (C22239, C6H10N4O)

## Substrate-product pairs
* L-Phenylalanine / L-Tyrosine (RC00490)

## Enzymes
* 1.99.1.3 Deleted entry (EC 1.14.16.1)
